Compound: 3-Hydroxy-vitamin K
KEGG compound C02785
Also called: 3-Hydroxy-2-methyl-3-phytyl-2,3-dihydronaphthoquinone; 3-Hydroxy-2-methyl-3-phytyl-2,3-dihydro-1,4-naphthoquinone

Properties:
- Formula: C31H48O3
- Exact mass: 468.3603
- Mol weight: 468.711

Reactions:
- 3-Hydroxy-vitamin K + Oxidized dithiothreitol <=> Vitamin K1 epoxide + Dithiothreitol (R03512, EC 1.17.4.5)

Classification:
- Lipids > PR  Prenol lipids > PR02 Quinones and hydroquinones > PR0203 Vitamin K

Cross-references:
- PubChem: 5736
- ChEBI: 18298
- LIPIDMAPS: LMPR02030029
- NIKKAJI: J2.737.966D
